A KEGG ortholog group

Functional classification:
- KEGG Orthology (KO) > Not Included in Pathway or Brite > Unclassified: signaling and cellular processes > Structural proteins

Name of this ortholog: tetraspanin-2
KEGG ortholog K17354
Symbol: TSPAN2

Genes in model organisms:
- Homo sapiens (human): TSPAN2
- Mus musculus (house mouse): Tspan2
- Rattus norvegicus (rat): Tspan2
- Danio rerio (zebrafish): tspan2a

References:
- Todd SC et al. Sequences and expression of six new members of the tetraspanin/TM4SF family. Biochim Biophys Acta 1399:101-4 (1998) PMID:9714763
